Data on one enzyme class from the literature (BRENDA) (part 1 of 2)
Reaction: nucleoside 2',3'-cyclic phosphate + H2O = nucleoside 3'-phosphate
Substrates and products in Escherichia coli: 3'-AMP + H2O -> adenosine + phosphate [Drummond 1971]; 3'-CMP + H2O -> cytidine + phosphate [Drummond 1971]; 3'-GMP + H2O -> guanosine + phosphate [Drummond 1971]; 3'-UMP + H2O -> uridine + phosphate [Drummond 1971]; cyclic 2',3'-AMP + H2O -> 3'-AMP [Drummond 1971, Anraku 1964b]; cyclic 2',3'-CMP + H2O -> 3'-CMP [Drummond 1971, Anraku 1964b]; cyclic 2',3'-GMP + H2O -> 3'-GMP [Drummond 1971, Anraku 1964b, Keppetipola 2008]; cyclic 2',3'-UMP + H2O -> 3'-UMP [Drummond 1971, Anraku 1964a, Anraku 1964b]; di-p-nitrophenyl phosphate + H2O -> p-nitrophenol + p-nitrophenyl phosphate [Drummond 1971, Anraku 1964b]; 3'-nucleotidase and 5'-nucleotidase activity resides in the same protein [Drummond 1971]; di-p-nitrophenyl phosphate + H2O -> p-nitrophenol + p-nitrophenyl phosphate (at 50% of the activity with cyclic 2',3'-UMP) [Anraku 1964a]; 2',3'-cAMP + H2O -> 2'-AMP + 3'-AMP [Yakunin 2004]; 2',3'-cGMP + H2O -> 2'-GMP + 3'-GMP [Yakunin 2004]; 2'-AMP + H2O -> adenosine + phosphate [Yakunin 2004]; ADP + H2O -> AMP + phosphate [Yakunin 2004]; ATP + H2O -> ADP + phosphate [Yakunin 2004]; CDP + H2O -> CMP + phosphate [Yakunin 2004]; CTP + H2O -> CDP + phosphate [Yakunin 2004]; diphosphate + H2O -> 2 phosphate [Yakunin 2004]; NADP+ + H2O -> NAD+ + phosphate [Yakunin 2004]; p-nitrophenyl phosphate + H2O -> p-nitrophenol + phosphate [Yakunin 2004, Keppetipola 2008]; bis-p-nitrophenyl phosphate + H2O -> p-nitrophenol + p-nitrophenyl phosphate [Keppetipola 2008]; cyclic 2',3'-AMP + H2O -> 3'-AMP (YfcE-C74H cleaves exclusively the P-O2' bond of 2',3'-cAMP) [Keppetipola 2008]; cyclic 3',5'-AMP + H2O -> 5'-AMP (weak activity) [Keppetipola 2008]; cyclic 3',5'-GMP + H2O -> 5'-GMP (weak activity) [Keppetipola 2008]; cyclic 3',5'-UMP + H2O -> 5'-UMP (weak activity) [Keppetipola 2008]; YfcE-C74H has no detectable ability to hydrolyze phosphomonoester substrates 5'-AMP, 3'-AMP, or 2'-AMP [Keppetipola 2008]
Metals and ions in Escherichia coli: Co2+ (0.1-1 mM, 3-5fold activation) [Drummond 1971]; Co2+ (activates) [Anraku 1964b]; Mg2+ (activataes with 2'-AMP, KD: 0.24 +/- 0.1 mM) [Yakunin 2004]; Mg2+ (activates with 2',3'-cAMP, KD: 0.49 +/- 0.1 mM) [Yakunin 2004]; Mg2+ (activates with ATP, KD ~ 0.1 mM) [Yakunin 2004]; Ni2+ (activates with diphosphate, KD: 1.06 +/- 0.1 uM) [Yakunin 2004]; Ni2+ (activates with p-nitrophenyl phosphate, KD: 6.0 +/- 0.7 uM) [Yakunin 2004]; Mn2+ (dependent on) [Keppetipola 2008]
Inhibitors (-) in Escherichia coli: Zn2+ (1 mM) [Drummond 1971]; Zn2+ [Anraku 1964b]; 5'-AMP [Yakunin 2004]; tRNA [Yakunin 2004]; phosphate [Keppetipola 2008]
Ki in Escherichia coli: 0.29 mM for tRNA (with ATP) [Yakunin 2004]; 0.59 mM for 5'-AMP [Yakunin 2004]; 1.08 mM for tRNA (with 2'-AMP) [Yakunin 2004]; 1.68 mM for tRNA (with 2',3'-cAMP) [Yakunin 2004]
IC50 in Escherichia coli: 2.5 mM for phosphate [Keppetipola 2008]
KM in Escherichia coli: 0.05 mM for 3'-AMP [Drummond 1971]; 0.053 mM for 3'-UMP [Drummond 1971]; 0.28 mM for bis(p-nitrophenyl)phosphate [Drummond 1971]; 0.1 mM for diphosphate (+/- 0.004) [Yakunin 2004]; 0.13 mM for CTP (+/- 0.01) [Yakunin 2004]; 0.15 mM for NADP (+/- 0.02) [Yakunin 2004]; 0.18 mM for ATP (+/- 0.01) [Yakunin 2004]; 0.19 mM for ADP (+/- 0.02) [Yakunin 2004]; 0.49 mM for 2',3'-cAMP (+/- 0.04) [Yakunin 2004]; 0.53 mM for CDP (+/- 0.09) [Yakunin 2004]; 0.76 mM for 2'-AMP (+/- 0.13) [Yakunin 2004]; 1.6 mM for 2',3'-cGMP (+/- 0.22) [Yakunin 2004]; 6.2 mM for p-nitrophenyl phosphate (+/- 0.46) [Yakunin 2004]; 6 mM for p-nitrophenyl phosphate (in Tris-HCl buffer (pH 8.5) in the presence of 5 mM MnCl2) [Keppetipola 2008]; 9.3 mM for bis-p-nitrophenyl phosphate (in Tris-HCl buffer (pH 8.5) in the presence of 0.5 mM MnCl2) [Keppetipola 2008]; 35 mM for cyclic 2',3'-AMP (in Tris-HCl buffer (pH 8.5) in the presence of 0.5 mM MnCl2) [Keppetipola 2008]
kcat in Escherichia coli: 1.24 s-1 for ADP (+/- 0.07) [Yakunin 2004]; 1.97 s-1 for 2',3'-cGMP (+/- 0.08) [Yakunin 2004]; 2.51 s-1 for diphosphate (+/- 0.05) [Yakunin 2004]; 3.09 s-1 for 2'-AMP (+/- 0.14) [Yakunin 2004]; 3.36 s-1 for CTP (+/- 0.17) [Yakunin 2004]; 3.78 s-1 for ATP (+/- 0.12) [Yakunin 2004]; 4.83 s-1 for CDP (+/- 0.39) [Yakunin 2004]; 7.63 s-1 for 2',3'-cAMP (+/- 0.48) [Yakunin 2004]; 10.3 s-1 for p-nitrophenyl phosphate (+/- 0.28) [Yakunin 2004]; 14.9 s-1 for NADP (+/- 0.5) [Yakunin 2004]; 2.95 s-1 for cyclic 2',3'-AMP (in Tris-HCl buffer (pH 8.5) in the presence of 0.5 mM MnCl2) [Keppetipola 2008]; 3 s-1 for p-nitrophenyl phosphate (in Tris-HCl buffer (pH 8.5) in the presence of 0.5 mM MnCl2) [Keppetipola 2008]; 72 s-1 for bis-p-nitrophenyl phosphate (in Tris-HCl buffer (pH 8.5) in the presence of 0.5 mM MnCl2) [Keppetipola 2008]
Specific activity in Escherichia coli: 1.49 µmol/min/mg (+/- 0.08, ADP) [Yakunin 2004]; 2.36 µmol/min/mg (+/- 0.10, 2',3'-cGMP) [Yakunin 2004]; 3.01 µmol/min/mg (+/- 0.06, diphosphate) [Yakunin 2004]; 3.21 µmol/min/mg (+/- 0.1, 2',3'-cAMP) [Yakunin 2004]; 3.71 µmol/min/mg (+/- 0.17, 2'-CMP) [Yakunin 2004]; 4.03 µmol/min/mg (+/- 0.20, CTP) [Yakunin 2004]; 4.53 µmol/min/mg (+/- 0.14, ATP) [Yakunin 2004]; 5.8 µmol/min/mg (+/- 0.47, CDP) [Yakunin 2004]; 12.4 µmol/min/mg (+/- 0.34, p-nitrophenyl phosphate) [Yakunin 2004]; 17.9 µmol/min/mg (+/- 0.6, NADP) [Yakunin 2004]
Localisation in Escherichia coli: periplasm [Beacham 1980]
Variants in Escherichia coli: H98A (the mutation suppresses the 2',3'-cAMP phosphodiesterase activity of Rv0805 without adversely affecting hydrolysis of bis-p-nitrophenyl phosphate) [Keppetipola 2008]; H98D (the mutation suppresses the 2',3'-cAMP phosphodiesterase activity of Rv0805 without adversely affecting hydrolysis of bis-p-nitrophenyl phosphate) [Keppetipola 2008]; H98N (the mutation suppresses the 2',3'-cAMP phosphodiesterase specific activity to one-fifth the level of wild type Rv0805) [Keppetipola 2008]
Subunits in Escherichia coli: dimer [Yakunin 2004]; monomer (predominantly) [Yakunin 2004]; oligomer [Yakunin 2004]
pH optimum in Escherichia coli: 6.4 [Drummond 1971]; 7.5-8 [Drummond 1971]; 7.6-8.3 [Drummond 1971]; 5-6.5 (hydrolysis of di-p-nitrophenyl phosphate) [Anraku 1964b]; 6.4 (3'-nucleotidase activity and cyclic phosphodiesterase activity against cyclic 2',3'-UMP) [Anraku 1964b]; 7 [Yakunin 2004]
Thermal stability in Escherichia coli: 55 °C (5 min, activates) [Drummond 1971]; 70 °C (5 min, loss of activity) [Drummond 1971]; 55 °C (inactivation) [Anraku 1964b]
Stability in Escherichia coli: stable [Yakunin 2004]
Storage in Escherichia coli: 2-4°C, pH 7.4-7.6, Tris buffer, 20-30% loss of activity after 2 months [Anraku 1964b]; 4°C, 5% glycerol, 0.5 M NaCl, pH 7.5, no loss in activity after several months [Yakunin 2004]
Cloning in Escherichia coli: genetic mapping of the cpdB locus [Beacham 1980]; expressed in Escherichia coli strain BL21(DE3) [Keppetipola 2008]
Purification in Escherichia coli: Ni-NTA agarose column chromatography [Keppetipola 2008]
Substrates and products in Vibrio alginolyticus: 3'-AMP + H2O -> adenosine + phosphate [Drummond 1971, Unemoto 1969]; 3'-CMP + H2O -> cytidine + phosphate [Drummond 1971, Unemoto 1969]; 3'-GMP + H2O -> guanosine + phosphate [Drummond 1971, Unemoto 1969]; 3'-UMP + H2O -> uridine + phosphate [Drummond 1971, Unemoto 1969]; cyclic 2',3'-CMP + H2O -> 3'-CMP [Drummond 1971, Unemoto 1969]; cyclic 2',3'-GMP + H2O -> 3'-GMP [Drummond 1971, Unemoto 1969]; cyclic 2',3'-UMP + H2O -> 3'-UMP [Drummond 1971, Unemoto 1969]; di-p-nitrophenyl phosphate + H2O -> p-nitrophenol + p-nitrophenyl phosphate [Drummond 1971, Unemoto 1969]; 3'-nucleotidase and 5'-nucleotidase activity resides in the same protein [Drummond 1971]
Metals and ions in Vibrio alginolyticus: Co2+ (no activation) [Drummond 1971]; Mn2+ [Drummond 1971]; Mn2+ (0.2 mM, 6-10% stimulation) [Unemoto 1969]
Activators (+) in Vibrio alginolyticus: Cl- (activates 3'-nucleotidase activity) [Drummond 1971]; Br- (activates hydrolysis of 3'-nucleotides and di-p-dinitrophenyl phosphate) [Unemoto 1969]; CH3COO- (activates hydrolysis of 3'-nucleotides and di-p-dinitrophenyl phosphate) [Unemoto 1969]; Cl- (activates hydrolysis of 3'-nucleotides and di-p-dinitrophenyl phosphate) [Unemoto 1969]; HCOO- (activates hydrolysis of 3'-nucleotides and di-p-dinitrophenyl phosphate) [Unemoto 1969]; I- (activates hydrolysis of 3'-nucleotides and di-p-dinitrophenyl phosphate) [Unemoto 1969]; monovalent cations activate in the order of decreasing effectiveness: Cl-, Br-/I-, NO3-, HCOO-, CH3COO- [Unemoto 1969]; NO3- (activates hydrolysis of 3'-nucleotides and di-p-dinitrophenyl phosphate) [Unemoto 1969]
Inhibitors (-) in Vibrio alginolyticus: Hg2+ (0.2 mM) [Drummond 1971]; Zn2+ (0.2 mM) [Drummond 1971]; Cd2+ (0.2 mM, 30% inhibition of hydrolysis of di-p-nitrophenyl phosphate, 20% inhibition of 3'-AMP hydrolysis) [Unemoto 1969]; Hg2+ (0.2 mM, 35% inhibition of hydrolysis of di-p-nitrophenyl phosphate, 36% inhibition of 3'-AMP hydrolysis) [Unemoto 1969]; MgCl2 (maximal inhibition at 20 mM) [Unemoto 1969]; MgSO4 (slight inhibition) [Unemoto 1969]; Na2SO4 (slight inhibition) [Unemoto 1969]; Zn2+ (0.2 mM, 90% inhibition of hydrolysis of di-p-nitrophenyl phosphate, 78% inhibition of 3'-AMP hydrolysis) [Unemoto 1969]
KM in Vibrio alginolyticus: 0.05 mM for 3'-UMP [Drummond 1971, Unemoto 1969]; 0.08 mM for 3'-AMP [Drummond 1971, Unemoto 1969]; 0.36 mM for cyclic 2',3'-UMP [Drummond 1971, Unemoto 1969]; 0.45 mM for di-p-nitrophenyl phosphate [Drummond 1971]; 0.01 mM for 3'-CMP [Unemoto 1969]; 0.1 mM for 3'-GMP [Unemoto 1969]; 0.1 mM for cyclic 2',3'-CMP [Unemoto 1969]; 0.2 mM for di-p-nitrophenyl phosphate (with 200 mM NaCl) [Unemoto 1969]; 0.45 mM for di-p-nitrophenyl phosphate (without NaCl) [Unemoto 1969]
Localisation in Vibrio alginolyticus: results might indicate a surface localization [Unemoto 1969]
Molecular weight in Vibrio alginolyticus: 65000 Da (gel filtration) [Unemoto 1969]
pH optimum in Vibrio alginolyticus: 7.6 (hydrolysis of 3'-UMP) [Unemoto 1969]; 7.8 (hydrolysis of 3'-CMP) [Unemoto 1969]; 8.1 (hydrolysis of 3'-GMP) [Unemoto 1969]; 8.3 (hydrolysis of 3'-AMP or di-p-nitrophenyl phosphate) [Unemoto 1969]; 8.4 (cyclic phosphodiesterase activity with cyclic 2',3'-phosphate) [Unemoto 1969]; 8.6 (cyclic phosphodiesterase activity with cyclic 2',3'-phosphate) [Unemoto 1969]
pH range in Vibrio alginolyticus: 7.2-9 (pH 7.2: about 45% of maximal activity, pH 9.0: about 70% of maximal activity, hydrolysis of 3'-GMP) [Unemoto 1969]
pH stability in Vibrio alginolyticus: 5 (37°C, loss of activity below) [Unemoto 1969]; 6 (stable for at least 2 h at 37°C) [Unemoto 1969]
Thermal stability in Vibrio alginolyticus: 55 °C (partial inactivation) [Drummond 1971]; 55 °C (5 min, in absence of salts, 55% loss of activity, in presence of 0.2 mM MnCl2 13% loss of activity) [Unemoto 1969]
Storage in Vibrio alginolyticus: -20°C, pH 8.0, 20 mM Tris buffer, stable for at least 6 months [Unemoto 1969]
Substrates and products in Haemophilus influenzae: cyclic 2',3'-AMP + H2O -> 3'-AMP (product: formation of adenosine without accumulation of 3'-AMP) [Anderson 1985]; di-p-nitrophenyl phosphate + H2O -> p-nitrophenol + p-nitrophenyl phosphate [Anderson 1985, Rodden 1972]; p-nitrophenyl phenylphosphonate + H2O -> ? [Anderson 1985]; thymidine p-nitrophenyl phosphate + H2O -> thymidine + p-nitrophenyl phosphate [Anderson 1985]; 3'-AMP + H2O -> adenosine + phosphate [Rodden 1972]; 3'-CMP + H2O -> cytidine + phosphate [Rodden 1972]; 3'-GMP + H2O -> guanosine + phosphate [Rodden 1972]; cyclic 2',3'-CMP + H2O -> 3'-CMP [Rodden 1972]; cyclic 2',3'-GMP + H2O -> 3'-GMP [Rodden 1972]; cyclic 2',3'-UMP + H2O -> 3'-UMP [Rodden 1972]; 3'-nucleotidase and 5'-nucleotidase activity resides in the same protein [Rodden 1972]
Metals and ions in Haemophilus influenzae: Ca2+ (stimulates cleavage of di-p-nitrophenyl phosphate) [Rodden 1972]; Co2+ (stimulates cleavage of dis-p-nitrophenyl phosphate) [Rodden 1972]
Activators (+) in Haemophilus influenzae: 2'-AMP (2',3'-cyclic nucleotide phosphodiesterase activity) [Anderson 1985, Rodden 1972]; 3',5'-cAMP (2',3'-cyclic nucleotide phosphodiesterase activity) [Anderson 1985]; 5'-ADP (2',3'-cyclic nucleotide phosphodiesterase activity) [Anderson 1985]; 5'-AMP (2',3'-cyclic nucleotide phosphodiesterase activity) [Anderson 1985, Rodden 1972]; 5'-ATP (2',3'-cyclic nucleotide phosphodiesterase activity) [Anderson 1985]; 5'-CMP (2',3'-cyclic nucleotide phosphodiesterase activity) [Anderson 1985]; 5'-GMP (2',3'-cyclic nucleotide phosphodiesterase activity) [Anderson 1985]; 5'-UMP (2',3'-cyclic nucleotide phosphodiesterase activity) [Anderson 1985]; adenosine (2',3'-cyclic nucleotide phosphodiesterase activity) [Anderson 1985]; cytidine (2',3'-cyclic nucleotide phosphodiesterase activity) [Anderson 1985]; guanosine (2',3'-cyclic nucleotide phosphodiesterase activity) [Anderson 1985]; uridine (2',3'-cyclic nucleotide phosphodiesterase activity) [Anderson 1985]; 3'-AMP (cleavage of 2',3'-cyclic nucleotides) [Rodden 1972]
KM in Haemophilus influenzae: 0.022 mM for bis(p-nitrophenyl)phosphate [Anderson 1985]; 0.033 mM for p-Nitrophenyl phenylphosphonate [Anderson 1985]; 0.167 mM for thymidine p-nitrophenyl phosphate [Anderson 1985]
Localisation in Haemophilus influenzae: periplasm [Rodden 1972]
Molecular weight in Haemophilus influenzae: 79000 Da (gel filtration) [Anderson 1985]
pH optimum in Haemophilus influenzae: 5.6-6.4 (hydrolysis of di-p-nitrophenyl phosphate) [Rodden 1972]; 7.2-7.8 (hydrolysis of 3'-AMP) [Rodden 1972]
Thermal stability in Haemophilus influenzae: 50 °C (denaturation above) [Anderson 1985]; 60 °C (half-life: 12.2 min) [Anderson 1985]
Storage in Haemophilus influenzae: 4°C or -12°C, stable [Anderson 1985]
Natural substrates and products in Solanum lycopersicum: nucleoside 2',3'-cyclic phosphate + H2O -> nucleoside 3'-phosphate (RNA degradation, enzyme functions as an accessory ribonucleolytic activity that effectively hydrolyzes the primary products of RNase LE, a phosphate starvation-inducible ribonuclease generating 2,3-cyclic nucleoside monophosphates, to substrates for phosphate starvation-inducible phosphomonoesterases) [Abel 2000]
Substrates and products in Solanum lycopersicum: 5'-dTMP p-nitrophenyl ester -> ? [Abel 2000]; cyclic 2',3'-AMP + H2O -> 3'-AMP (product: only product) [Abel 2000]; cyclic 2',3'-CMP + H2O -> 3'-CMP (product: only product) [Abel 2000]; cyclic 2',3'-GMP + H2O -> 3'-GMP (product: only product) [Abel 2000]; cyclic 2',3'-UMP + H2O -> 3'-UMP (product: only product) [Abel 2000]; cyclic 3',5'-AMP + H2O -> 3'-AMP (product: mixture of 3-AMP and 5-AMP in a ratio of 6:1, no further hydrolysis to nucleoside and phosphate) [Abel 2000]; cyclic 3',5'-CMP + H2O -> 3'-CMP (product: mixture of 3-CMP and 5-CMP in a ratio of 6:1, no further hydrolysis to nucleoside and phosphate) [Abel 2000]; cyclic 3',5'-GMP + H2O -> 3'-GMP (product: mixture of 3-GMP and 5-GMP in a ratio of 6:1, no further hydrolysis to nucleoside and phosphate) [Abel 2000]; cyclic 3',5'-UMP + H2O -> 3'-UMP (product: mixture of 3-UMP and 5-UMP in a ratio of 6:1, no further hydrolysis to nucleoside and phosphate) [Abel 2000]; di(p-nitrophenyl) phosphate + H2O -> p-nitrophenol + p-nitrophenyl phosphate (synthetic substrate) [Abel 2000]; nucleoside 2',3'-cyclic phosphate + H2O -> nucleoside 3'-phosphate (no apparent base specificity, 2fold higher specific activity with nucleoside 2',3'-cyclic phosphate than with the 3',5'-cyclic isomers; product: no further hydrolysis to nucleoside and phosphate) [Abel 2000]; nucleoside 3',5'-cyclic phosphate + H2O -> nucleoside 3'-phosphate (no apparent base specificity, 2fold higher specific activity with nucleoside 2',3'-cyclic phosphate than with the 3',5'-cyclic isomers; product: mixture of nucleoside 3'-phosphate and nucleoside 5'-phosphate in a ratio of 6:1, no further hydrolysis to nucleoside and phosphate) [Abel 2000]
Metals and ions in Solanum lycopersicum: independent of divalent metal ions, e.g. Mg2+, Mn2+, Ca2+ and Co2+, all at 5mM [Abel 2000]
Inhibitors (-) in Solanum lycopersicum: Cu2+ (5 mM, more than 90% inhibition) [Abel 2000]; not inhibited by 5 mM EDTA [Abel 2000]; Zn2+ (5 mM, more than 90% inhibition) [Abel 2000]
Specific activity in Solanum lycopersicum: 100 µmol/min/mg (about, pH 6, 37°C, di(p-nitrophenyl) phosphate hydrolysis) [Abel 2000]
Localisation in Solanum lycopersicum: extracellular [Abel 2000]
Source tissue in Solanum lycopersicum: cell suspension culture (phosphate-starved cells) [Abel 2000]
Subunits in Solanum lycopersicum: monomer (1 * 70000, SDS-PAGE) [Abel 2000]
Molecular weight in Solanum lycopersicum: 70000 Da (1 * 70000, SDS-PAGE) [Abel 2000]; 75000 Da (gel filtration) [Abel 2000]
pH optimum in Solanum lycopersicum: 6.2 [Abel 2000]
Temperature optimum in Solanum lycopersicum: 37 °C (assay at) [Abel 2000]
pI in Solanum lycopersicum: 8.1 (chromatofocusing) [Abel 2000]
Purification in Solanum lycopersicum: from the spent culture medium of phosphate-starved cells, 15fold [Abel 2000]
Substrates and products in Bacillus sp. (in: Bacteria): 3'-AMP + H2O -> adenosine + phosphate [Ikura 1990]; 3'-CMP + H2O -> cytidine + phosphate [Ikura 1990]; 3'-GMP + H2O -> guanosine + phosphate [Ikura 1990]; 3'-UMP + H2O -> uridine + phosphate [Ikura 1990]; cyclic 2',3'-CMP + H2O -> 3'-CMP [Ikura 1990]; cyclic 2',3'-GMP + H2O -> 3'-GMP [Ikura 1990]; cyclic 2',3'-UMP + H2O -> 3'-UMP [Ikura 1990]; di-p-nitrophenyl phosphate + H2O -> p-nitrophenol + p-nitrophenyl phosphate [Ikura 1990]
Metals and ions in Bacillus sp. (in: Bacteria): Ba2+ (activates) [Ikura 1990]; Ca2+ (activates) [Ikura 1990]; Mg2+ (activates) [Ikura 1990]; Mn2+ (increases activity with bi-p-nitrophenyl phosphate, maximal activity at 10 mM) [Ikura 1990]; Mo6+ (activates) [Ikura 1990]
Inhibitors (-) in Bacillus sp. (in: Bacteria): Cd2+ (0.1 mM, 59% inhibition) [Ikura 1990]
KM in Bacillus sp. (in: Bacteria): 1.2 mM for bis(p-nitrophenyl)phosphate [Ikura 1990]
Specific activity in Bacillus sp. (in: Bacteria): 12.93 µmol/min/mg [Ikura 1990]
Subunits in Bacillus sp. (in: Bacteria): monomer (1 * 120000, SDS-PAGE) [Ikura 1990]
Molecular weight in Bacillus sp. (in: Bacteria): 120000 Da (1 * 120000, SDS-PAGE) [Ikura 1990]; 122000 Da (gel filtration) [Ikura 1990]
pH optimum in Bacillus sp. (in: Bacteria): 7.5 [Ikura 1990]
Temperature optimum in Bacillus sp. (in: Bacteria): 40-45 °C [Ikura 1990]
pH stability in Bacillus sp. (in: Bacteria): 6 (40°C, 15 min, 80% loss of activity) [Ikura 1990]; 7-11 (40°C, 15 min, fairly stable) [Ikura 1990]; 12 (40°C, 15 min, 80% loss of activity) [Ikura 1990]
Substrates and products in Fusarium culmorum: cyclic 2',3'-AMP + H2O -> 3'-AMP (product: the only major reaction product) [Fernandez-Centeno 2000]; cyclic 2',3'-CMP + H2O -> 3'-CMP (product: the only major reaction product) [Fernandez-Centeno 2000]; cyclic 2',3'-GMP + H2O -> 3'-GMP (product: the only major reaction product) [Fernandez-Centeno 2000]; cyclic 2',3'-UMP + H2O -> 3'-UMP (product: the only major reaction product) [Fernandez-Centeno 2000]; not: 3,5-nucleoside monophosphates, nucleoside 5-, 3- or 2-monophosphates, tRNA, polyU [Fernandez-Centeno 2000]; nucleoside 2',3'-cyclic phosphate + H2O -> nucleoside 3'-phosphate [Fernandez-Centeno 2000]
Metals and ions in Fusarium culmorum: no requirement for metal ions [Fernandez-Centeno 2000]
Inhibitors (-) in Fusarium culmorum: Co2+ (0.1 mM, 80% inhibition) [Fernandez-Centeno 2000]; Cu2+ (strong inhibition at micromolar concentrations, no effect on enzyme stability) [Fernandez-Centeno 2000]; Mn2+ (0.5 mM, 50% inhibition) [Fernandez-Centeno 2000]; not inhibited by EDTA [Fernandez-Centeno 2000]; Zn2+ (strong inhibition at micromolar concentrations, no effect on enzyme stability) [Fernandez-Centeno 2000]
KM in Fusarium culmorum: 0.1 mM for cyclic 2',3'-GMP (pH 7.5, 30°C) [Fernandez-Centeno 2000]; 0.3 mM for cyclic 2',3'-AMP (pH 7.5, 30°C) [Fernandez-Centeno 2000]; 0.6 mM for cyclic 2',3'-CMP (pH 7.5, 30°C) [Fernandez-Centeno 2000]; 2 mM for cyclic 2',3'-UMP (pH 7.5, 30°C) [Fernandez-Centeno 2000]
Specific activity in Fusarium culmorum: 0.025 µmol/min/mg (pH 7.5, 30°C, crude extract) [Fernandez-Centeno 2000]
Source tissue in Fusarium culmorum: mycelium [Fernandez-Centeno 2000]
pH optimum in Fusarium culmorum: 7-8 [Fernandez-Centeno 2000]
pH range in Fusarium culmorum: 8 (at pH-values greater than 8 activity declines sharply) [Fernandez-Centeno 2000]
Temperature optimum in Fusarium culmorum: 30 °C (assay at) [Fernandez-Centeno 2000]
Thermal stability in Fusarium culmorum: 40-80 °C (very stable to heat, medium concentrate of enzyme, 5 min, stable) [Fernandez-Centeno 2000]
Stability in Fusarium culmorum: activity is not affected by several cycles of freezing and thawing [Fernandez-Centeno 2000]
Storage in Fusarium culmorum: -20°C, several weeks, stable [Fernandez-Centeno 2000]
Substrates and products in Proteus mirabilis: 3'-AMP + H2O -> adenosine + phosphate [Drummond 1971, Center 1968]; 3'-CMP + H2O -> cytidine + phosphate [Drummond 1971]; 3'-GMP + H2O -> guanosine + phosphate [Drummond 1971]; 3'-UMP + H2O -> uridine + phosphate [Drummond 1971]; cyclic 2',3'-CMP + H2O -> 3'-CMP [Drummond 1971, Center 1968]; cyclic 2',3'-GMP + H2O -> 3'-GMP [Drummond 1971, Center 1968]; cyclic 2',3'-UMP + H2O -> 3'-UMP [Drummond 1971, Center 1968]; di-p-nitrophenyl phosphate + H2O -> p-nitrophenol + p-nitrophenyl phosphate [Drummond 1971, Center 1968]; 3'-nucleotidase and 5'-nucleotidase activity resides in the same protein [Drummond 1971, Center 1968]
Metals and ions in Proteus mirabilis: KCN (slight activation of cyclic phosphodiesterase) [Center 1968]
Inhibitors (-) in Proteus mirabilis: Zn2+ (0.1 and 1 mM) [Drummond 1971]; Zn2+ [Center 1968]
KM in Proteus mirabilis: 0.022 mM for 3'-AMP [Drummond 1971]; 0.075 mM for cyclic 2',3'-UMP [Drummond 1971]; 0.094 mM for bis(p-nitrophenyl)phosphate [Drummond 1971]
pH optimum in Proteus mirabilis: 7-8 [Center 1968]
pH range in Proteus mirabilis: 6-9 (about 55% of maximal activity at pH 6 and at pH 9) [Center 1968]
Thermal stability in Proteus mirabilis: 55 °C (partial inactivation) [Drummond 1971]; 65 °C (partial inactivation) [Drummond 1971]
Stability in Proteus mirabilis: chymotrypsin, 10 min at 37°C, 80% loss of phosphodiesterase activity and 3'-nucleotidase activity [Center 1968]; trypsin, 10 min at 37°C, 50% loss of phosphodiesterase activity [Center 1968]; urea, 6.4 M, 53% loss of activity after 10 min, 20% loss of activity after 20 min [Center 1968]
Purification in Proteus mirabilis: partial [Center 1968]
Substrates and products in Mycobacterium tuberculosis: bis-p-nitrophenyl phosphate + H2O -> p-nitrophenol + p-nitrophenyl phosphate [Keppetipola 2008]; cyclic 2',3'-AMP + H2O -> 3'-AMP (Rv0805 is 150fold more active in hydrolyzing 2',3'-cAMP than 3',5'-cAMP, the enzyme hydrolyzes either P-O2' or P-O3' bonds to yield a mixture of 3'-AMP and 2'-AMP products, with a bias toward 3'-AMP) [Keppetipola 2008]; cyclic 2',3'-GMP + H2O -> 3'-GMP [Keppetipola 2008]; cyclic 3',5'-AMP + H2O -> 5'-AMP (weak activity, Rv0805 is 150fold more active in hydrolyzing 2',3'-cAMP than 3',5'-cAMP) [Keppetipola 2008]; cyclic 3',5'-GMP + H2O -> 5'-GMP (weak activity) [Keppetipola 2008]; cyclic 3',5'-UMP + H2O -> 5'-UMP (weak activity) [Keppetipola 2008]; the enzyme does not have a preference for 2',3'-cAMP versus 2',3'-cGMP [Keppetipola 2008]; p-nitrophenyl phosphate + H2O -> p-nitrophenol + phosphate (weak activity) [Keppetipola 2008]
Metals and ions in Mycobacterium tuberculosis: Mn2+ (dependent on) [Keppetipola 2008]
KM in Mycobacterium tuberculosis: 0.9 mM for bis-p-nitrophenyl phosphate (wild type enzyme, in Tris-HCl buffer (pH 8.5) in the presence of 0.5 mM MnCl2) [Keppetipola 2008]; 1.6 mM for cyclic 2',3'-AMP (wild type enzyme, in Tris-HCl buffer (pH 8.5) in the presence of 0.5 mM MnCl2) [Keppetipola 2008]; 1.7 mM for p-nitrophenyl phosphate (wild type enzyme, in Tris-HCl buffer (pH 8.5) in the presence of 0.5 mM MnCl2) [Keppetipola 2008]
kcat in Mycobacterium tuberculosis: 0.55 s-1 for p-nitrophenyl phosphate (wild type enzyme, in Tris-HCl buffer (pH 8.5) in the presence of 0.5 mM MnCl2) [Keppetipola 2008]; 2.8 s-1 for cyclic 2',3'-AMP (wild type enzyme, in Tris-HCl buffer (pH 8.5) in the presence of 0.5 mM MnCl2) [Keppetipola 2008]; 12.4 s-1 for bis-p-nitrophenyl phosphate (wild type enzyme, in Tris-HCl buffer (pH 8.5) in the presence of 0.5 mM MnCl2) [Keppetipola 2008]
Variants in Mycobacterium tuberculosis: H98A (the mutation suppresses the 2',3'-cAMP phosphodiesterase activity of Rv0805 without adversely affecting hydrolysis of bis-p-nitrophenyl phosphate) [Keppetipola 2008]; H98D (the mutation suppresses the 2',3'-cAMP phosphodiesterase activity of Rv0805 without adversely affecting hydrolysis of bis-p-nitrophenyl phosphate) [Keppetipola 2008]; H98N (the mutation suppresses the 2',3'-cAMP phosphodiesterase specific activity to one-fifth the level of wild type Rv0805) [Keppetipola 2008]
Cloning in Mycobacterium tuberculosis: expressed in Escherichia coli strain BL21(DE3) [Keppetipola 2008]
Purification in Mycobacterium tuberculosis: Ni-NTA agarose column chromatography [Keppetipola 2008]
Natural substrates and products in Yersinia enterocolitica: CpdB may be a fitness factor involved in the salvage of nucleotides from the environment [Trulzsch 2001]
Substrates and products in Yersinia enterocolitica: cyclic 2',3'-AMP + H2O -> 3'-AMP [Trulzsch 2001]; cyclic 2',3'-CMP + H2O -> 3'-CMP [Trulzsch 2001]; cyclic 2',3'-GMP + H2O -> 3'-GMP [Trulzsch 2001]; cyclic 2',3'-UMP + H2O -> 3'-UMP [Trulzsch 2001]; di(p-nitrophenyl) phosphate + H2O -> p-nitrophenol + p-nitrophenyl phosphate [Trulzsch 2001]; bifunctional enzyme with 2,3-cyclic phosphodiesterase and 3-nucleotidase activity [Trulzsch 2001]; nucleoside 2',3'-cyclic phosphate + H2O -> nucleoside 3'-phosphate [Trulzsch 2001]; p-nitrophenyl phosphorylcholine + H2O -> ? [Trulzsch 2001]
Localisation in Yersinia enterocolitica: periplasm (enzyme is exported to the periplasmic space) [Trulzsch 2001]
Post-translational modification in Yersinia enterocolitica: proteolytic modification (contains an N-terminal signal sequence of 25 amino acids) [Trulzsch 2001]
Variants in Yersinia enterocolitica: cpdB insertion mutant [Trulzsch 2001]
Subunits in Yersinia enterocolitica: x * 71958, CpdB including the N-terminal signal sequence, calculated from the amino acid sequence, x * 68000, mature peptide without the signal sequence, SDS-PAGE [Trulzsch 2001]
Molecular weight in Yersinia enterocolitica: 68000 Da (x * 71958, CpdB including the N-terminal signal sequence, calculated from the amino acid sequence, x * 68000, mature peptide without the signal sequence, SDS-PAGE) [Trulzsch 2001]; 71958 Da (x * 71958, CpdB including the N-terminal signal sequence, calculated from the amino acid sequence, x * 68000, mature peptide without the signal sequence, SDS-PAGE) [Trulzsch 2001]
pH optimum in Yersinia enterocolitica: 7.8 (assay at) [Trulzsch 2001]
Temperature optimum in Yersinia enterocolitica: 37 °C (assay at) [Trulzsch 2001]
Cloning in Yersinia enterocolitica: cpdB gene, overexpression in Escherichia coli HB101, characterization of the gene [Trulzsch 2001]

Enzyme: EC 3.1.4.16: 2',3'-cyclic-nucleotide 2'-phosphodiesterase.
Class: Hydrolases > Acting on ester bonds > Phosphoric-diester hydrolases
Synonyms: ribonucleoside 2',3'-cyclic phosphate diesterase, 2',3'-cyclic AMP phosphodiesterase, 2',3'-cyclic nucleotidase, phosphodiesterase, cyclic 2',3'-nucleotide 2'-, cyclic 2',3'-nucleotide phosphodiesterase, 2',3'-cyclic nucleoside monophosphate phosphodiesterase, cyclic-2',3'-nucleotide 2'-phosphohydrolase, 2',3'-cyclic nucleotide 2'-phosphodiesterase, 2',3'-cyclic AMP 2'-phosphohydrolase, 2',3'-cyclic nucleotide phosphohydrolase, 2':3'-cyclic phosphodiesterase, 2',3'-cyclic phosphodiesterase, 2':3'-cyclic nucleotide phosphodiesterase:3'-nucleotidase, cyclic phosphodiesterase:3'-nucleotidase, CpdB, PdeB, 2',3'-cAMP phosphodiesterase, 2,3-cyclic nucleotide phosphodiesterase, Rv0805, YfcE-C74H
BRENDA pathways: degradation of aromatic, nitrogen containing compounds
KEGG pathways: Aminobenzoate degradation; Biosynthesis of secondary metabolites; Microbial metabolism in diverse environments; Purine metabolism; Pyrimidine metabolism
MetaCyc pathways: UTP and CTP dephosphorylation I; pyrimidine deoxyribonucleotides biosynthesis from CTP; pyrimidine deoxyribonucleotides de novo biosynthesis I; pyrimidine deoxyribonucleotides de novo biosynthesis III; pyrimidine deoxyribonucleotides de novo biosynthesis IV; tunicamycin biosynthesis
Protein in Escherichia coli: studied in [Drummond 1971, Anraku 1964a, Anraku 1964b]; mutant deficient in the 2':3'-cyclic phosphodiesterase [Beacham 1980]; cca (P06961) [Yakunin 2004]; yfcE (P67095) [Keppetipola 2008]
Names used in Escherichia coli: YfcE-C74H (the mutant enzyme is strictly specific for 2',3'-cNMP, the C74H mutation uniquely confers a gain of function in hydrolysis of 2',3'-cAMP) [Keppetipola 2008]
Protein in Vibrio alginolyticus: studied in [Drummond 1971, Unemoto 1969]
Protein in Haemophilus influenzae: studied in [Anderson 1985, Rodden 1972]
Protein in Solanum lycopersicum: cv. Lukullus [Abel 2000]
Protein in Bacillus sp. (in: Bacteria): studied in [Ikura 1990]
Protein in Fusarium culmorum: CECT 2148 [Fernandez-Centeno 2000]
Protein in Proteus mirabilis: studied in [Drummond 1971, Center 1968]
Protein in Mycobacterium tuberculosis: studied in [Keppetipola 2008]
Names used in Mycobacterium tuberculosis: 2,3-cyclic nucleotide phosphodiesterase [Keppetipola 2008]; Rv0805 (functions as a 3',5'-cyclic nucleotide phosphodiesterase but has also 2',3'-cyclic nucleotide phosphodiesterase function) [Keppetipola 2008]
Protein in Yersinia enterocolitica: cpdB (P53052) (O:8 strains WA-C and WA-314) [Trulzsch 2001]
Names used in Yersinia enterocolitica: CpdB [Trulzsch 2001]

References:
[Drummond 1971] Drummond, G.I.; Yamamoto, M. Nucleoside cyclic phosphate diesterases (1971), The Enzymes, 3rd Ed. (Boyer, P. D. , ed. ), 4, 355-371.
[Beacham 1980] Beacham, I.R.; Garrett, S. Isolation of Escherichia coli mutants (cpdB) deficient in periplasmic 2:3-cyclic phosphodiesterase and genetic mapping of the cpdB locus (1980), J. Gen. Microbiol., 119, 31-34.
[Anraku 1964a] Anraku, Y. A new cyclic phosphodiesterase having a 3'-nucleotidase activity from Escherichia coli B. II. FURTHER STUDIES ON SUBSTRATE SPECIFICITY AND MODE OF ACTION OF THE ENZYME (1964), J. Biol. Chem., 239, 3420-3424.
[Center 1968] Center, M.S.; Behal, F.J. A cyclic phosphodiesterase with 3-nucleotidase activity from Proteus mirabilis (1968), J. Biol. Chem., 243, 138-143.
[Unemoto 1969] Unemoto, T.; Hayashi, M. Chloride ion as a modifier of 2,3-cyclic phosphodiesterase purified from halophilic Vibrio alginolyticus (1969), Biochim. Biophys. Acta, 171, 89-102.
[Anderson 1985] Anderson, B.M.; Kahn, D.W.; Anderson, C.D. Studies of the 2:3-cyclic nucleotide phosphodiesterase of Haemophilus influenzae (1985), J. Gen. Microbiol., 131, 2041-2045.
[Rodden 1972] Rodden, J.L.; Scocca, J.J. Purification and properties of cyclic phosphodiesterase: 3-nucleotidase, a periplasmic enzyme of Haemophilus influenzae (1972), Arch. Biochem. Biophys., 153, 837-844.
[Anraku 1964b] Anraku, Y. A new cyclic phosphodiesterase having a 3'-nucleotidase activity from Escherichia coli B. I. PURIFICATION AND SOME PROPERTIES OF THE ENZYME. (1964), J. Biol. Chem., 239, 3412-3419.
[Ikura 1990] Ikura, Y.; Horikoshi, K. Manganese ion-dependent production of phosphodiesterase by alkalophilic Bacillus No. A-40-2 and its properties (1990), Agric. Biol. Chem., 54, 3205-3209.
[Fernandez-Centeno 2000] Fernandez-Centeno, E.; Heredia, C.F. 2',3'-Cyclic nucleotide 2'-phosphodiesterase from Fusarium culmorum (2000), Comp. Biochem. Physiol. B, 125, 161-167.
[Yakunin 2004] Yakunin, A.F.; Proudfoot, M.; Kuznetsova, E.; Savchenko, A.; Brown, G.; Arrowsmith, C.H.; Edwards, A.M. The HD domain of the E. coli tRNA nucleotidyltransferase has 2',3'-cyclic phosphodiesterase, 2'-nucleotidase, and phosphatase activities (2004), J. Biol. Chem., 279, 36819-36827.
[Trulzsch 2001] Trulzsch, K.; Roggenkamp, A.; Pelludat, C.; Rakin, A.; Jacobi, C.A.; Heesemann, J. Cloning and characterization of the gene encoding periplasmic 2',3'-cyclic phosphodiesterase of Yersinia enterocolitica O:8 (2001), Microbiology, 147, 203-213.
[Abel 2000] Abel, S.; Nurnberger, T.; Ahnert, V.; Krauss, G.J.; Glund, K. Induction of an extracellular cyclic nucleotide phosphodiesterase as an accessory ribonucleolytic activity during phosphate starvation of cultured tomato cells (2000), Plant Physiol., 122, 543-552.
[Keppetipola 2008] Keppetipola, N.; Shuman, S. A phosphate-binding histidine of binuclear metallophosphodiesterase enzymes is a determinant of 2,3-cyclic nucleotide phosphodiesterase activity (2008), J. Biol. Chem., 283, 30942-30949.